MNXR201874: reaction in the MetaNetX namespace

Reaction: S-adenosyl-L-homocysteine + 4',7,8-trihydroxy-3'-methoxyflavone-7-olate + H(+) = S-adenosyl-L-methionine + 3',4',7,8-tetrahydroxyflavone
Mass and charge balanced.
Compounds:
- S-adenosyl-L-homocysteine (MNXM1102167; chebi:57856), C14H20N6O5S, charge 0, SMILES NC1=NC=NC2=C1N=CN2[C@@H]1O[C@H](CSCC[C@H]([NH3+])C(=O)[O-])[C@@H](O)[C@H]1O
- 4',7,8-trihydroxy-3'-methoxyflavone-7-olate (MNXM1377955; chebi:192775), C16H11O6, charge -1, SMILES COC1=CC(C2=CC(=O)C3=C(O2)C(O)=C([O-])C=C3)=CC=C1O
- H(+) (MNXM1; mnx:PROTON), H, charge 1, SMILES [H+]
- S-adenosyl-L-methionine (MNXM1363767; chebi:59789), C15H23N6O5S, charge 1, SMILES C[S+](CC[C@H]([NH3+])C(=O)[O-])C[C@H]1O[C@@H](N2C=NC3=C2N=CN=C3N)[C@H](O)[C@@H]1O
- 3',4',7,8-tetrahydroxyflavone (MNXM471307; chebi:192774), C15H9O6, charge -1, SMILES O=C1C=C(C2=CC=C(O)C(O)=C2)OC2=C1C=CC([O-])=C2O

The same reaction in each source database:
- Rhea 73275: 3',4',7,8-tetrahydroxyflavone + S-adenosyl-L-methionine = 4',7,8-trihydroxy-3'-methoxyflavone-7-olate + S-adenosyl-L-homocysteine + H(+)
